The DUF2754 domain or YaiZ (DUF2754) Family (TC 9.B.382)

Transporter Classification Database family. Class 9: Incompletely Characterized Transport Systems; subclass 9.B: Putative transport proteins. 3 transport systems.

9.B.382.1.1  YaiZ (DUF2754 family) is a small protein of 70 aas and 2 TMSs. It may be a bacteriocin of the TC family 1.C.28.
Example: YaiZ of E. coli
Protein: yaiZ (P0AAQ0) - Uncharacterized protein YaiZ - Escherichia coli (strain K12) - 2 TMS - Cell membrane / Multi-pass membrane protein

9.B.382.1.2  Uncharacterized TIGR02611 family protein of 140 aas and 3 TMSs in a 2 + 1 TMS arrangement, where the first two TMSs are similar in sequence to 9.B.382.1.1.
Example: UP of Streptomyces malaysiense
Protein: OIK28850.1 - TIGR02611 family protein - Streptomyces malaysiense - 3 TMS

9.B.382.1.3  Uncharacterized protein of 67 aas and 2 TMSs
Example: UP of Halobellus captivus
Protein: WP_144901851.1 - hypothetical protein - Halobellus captivus - 2 TMS